Arginine and Proline Metabolism in Mus musculus
Subsystem of iMM1415, a genome-scale metabolic model of Mus musculus. It holds 33 reactions and 33 genes.

reaction | equation | compartment | EC | gene rule | PMID
ADMDC: Adenosylmethionine decarboxylase | S-Adenosyl-L-methionine + H+ -> S-Adenosylmethioninamine + CO2 | cytosol | 4.1.1.50 | Amd1 | -
ARGDCm: Arginine decarboxylase, mitochondrial | L-Arginine + H+ -> Agmatine + CO2 | mitochondria | 4.1.1.19 | Azin2 | -
AGMTm: Agmatinase (m) | Agmatine + H2O -> Putrescine + Urea CH4N2O | mitochondria | 3.5.3.11 | Agmat | -
DPROOp: D-proline oxidase, perixosomal | O2 + D-Proline -> 1-Pyrroline-2-carboxylate + Hydrogen peroxide + H+ | peroxisome/glyoxysome | 1.4.3.3 | Dao | -
G5SADrm: L glutamate 5 semialdehyde dehydratase  reversible  mitochondrial | L-Glutamate 5-semialdehyde <-> 1-Pyrroline-5-carboxylate + H2O + H+ | mitochondria | - | - | -
P5CRm: Pyrroline-5-carboxylate reductase, mitochondria | 1-Pyrroline-5-carboxylate + 2 H+ + Nicotinamide adenine dinucleotide phosphate - reduced -> Nicotinamide adenine dinucleotide phosphate + L-Proline | mitochondria | 1.5.1.2 | Pycr1 or Pycr1 | -
PRO1xm: Proline oxidase  NAD   mitochondrial | Nicotinamide adenine dinucleotide + L-Proline -> 1-Pyrroline-5-carboxylate + 2 H+ + Nicotinamide adenine dinucleotide - reduced | mitochondria | 1.5.1.2, 1.5.99.8 | Prodh | -
P5CRxm: Pyrroline-5-carboxylate reductase (m) | 1-Pyrroline-5-carboxylate + 2 H+ + Nicotinamide adenine dinucleotide - reduced -> Nicotinamide adenine dinucleotide + L-Proline | mitochondria | 1.5.1.2, 1.5.99.8 | Pycr1 or Pycr1 | -
PROD2m: Proline dehydrogenase (m) | Flavin adenine dinucleotide oxidized + L-Proline -> 1-Pyrroline-5-carboxylate + Flavin adenine dinucleotide reduced + H+ | mitochondria | 1.5.-.-, 1.5.99.8 | Prodh | -
HPROxm: L hydroxyproline dehydrogenase  NAD   mitochondrial | Trans 4 Hydroxy L proline C5H9NO3 + Nicotinamide adenine dinucleotide -> L 1 Pyrroline 3 hydroxy 5 carboxylate C5H6NO3 + 2 H+ + Nicotinamide adenine dinucleotide - reduced | mitochondria | 1.5.1.2, 1.5.1.12 | Aldh4a1 or Aldh4a1 | -
PHCDm: L 1 pyrroline 3 hydroxy 5 carboxylate dehydrogenase | L 1 Pyrroline 3 hydroxy 5 carboxylate C5H6NO3 + 2 H2O + Nicotinamide adenine dinucleotide -> L erythro 4 Hydroxyglutamate C5H8NO5 + H+ + Nicotinamide adenine dinucleotide - reduced | mitochondria | 1.5.1.12, 1.2.1.88 | Aldh4a1 or Aldh4a1 | -
4HGLSDm: L 4 hydroxyglutamate semialdehyde dehydrogenase  mitochondrial | L 4 Hydroxyglutamate semialdehyde C5H9NO4 + H2O + Nicotinamide adenine dinucleotide <-> L erythro 4 Hydroxyglutamate C5H8NO5 + 2 H+ + Nicotinamide adenine dinucleotide - reduced | mitochondria | 1.2.1.88 | Aldh4a1 or Aldh4a1 | -
EHGLAT2m: L-erythro-4-Hydroxyglutamate:2-oxoglutarate aminotransferase 2, mitochondrial | L erythro 4 Hydroxyglutamate C5H8NO5 + Oxaloacetate -> 4 Hydroxy 2 oxoglutarate C5H4O6 + L-Aspartate | mitochondria | - | Got2 | -
DDPGAm: 2-dehydro-3-deoxy-phosphogluconate aldolase, mitochondrial | 4 Hydroxy 2 oxoglutarate C5H4O6 <-> Glyoxylate + Pyruvate | mitochondria | 4.1.3.16, 4.1.3.42 | - | -
EHGLATm: L erythro 4 Hydroxyglutamate2 oxoglutarate aminotransferase  mitochondrial | 2-Oxoglutarate + L erythro 4 Hydroxyglutamate C5H8NO5 -> 4 Hydroxy 2 oxoglutarate C5H4O6 + L-Glutamate | mitochondria | 2.6.1.23 | Got2 | -
PHCHGSm: L 1 Pyrroline 3 hydroxy 5 carboxylate spontaneous conversion to L 4 Hydroxyglutamate semialdehyde  mitochondrial | L 1 Pyrroline 3 hydroxy 5 carboxylate C5H6NO3 + H2O + H+ <-> L 4 Hydroxyglutamate semialdehyde C5H9NO4 | mitochondria | - | - | -
MTAP: 5  methylthioadenosine phosphorylase | 5-Methylthioadenosine + Phosphate -> 5-Methylthio-5-deoxy-D-ribose 1-phosphate + Adenine | cytosol | 2.4.2.28 | Mtap | -
MTRI: 5-methylthioribose-1-phosphate isomerase | 5-Methylthio-5-deoxy-D-ribose 1-phosphate <-> 5-Methylthio-5-deoxy-D-ribulose 1-phosphate | cytosol | 5.3.1.23 | - | -
MDRPD: 5-Methylthio-5-deoxy-D-ribulose 1-phosphate dehydratase | 5-Methylthio-5-deoxy-D-ribulose 1-phosphate -> 2,3-diketo-5-methylthio-1-phosphopentane + H2O | cytosol | 4.2.1.109 | - | -
DKMPPD: 2,3-diketo-5-methylthio-1-phosphopentane degradation reaction | 2,3-diketo-5-methylthio-1-phosphopentane + H2O + O2 -> 2-keto-4-methylthiobutyrate + Formate + 2 H+ + Phosphate | cytosol | - | - | -
UNK2: 2-keto-4-methylthiobutyrate transamination | 2-keto-4-methylthiobutyrate + L-Glutamine + H+ -> L-Glutamate + L-Methionine | cytosol | - | - | -
UNK3: 2-keto-4-methylthiobutyrate transamination | 2-keto-4-methylthiobutyrate + L-Glutamate -> 2-Oxoglutarate + L-Methionine | cytosol | 2.6.1.57, 2.6.1.5 | - | -
EHGLAT: L erythro 4 Hydroxyglutamate2 oxoglutarate aminotransferase | 2-Oxoglutarate + L erythro 4 Hydroxyglutamate C5H8NO5 -> 4 Hydroxy 2 oxoglutarate C5H4O6 + L-Glutamate | cytosol | 2.6.1.23 | Got1 | -
NABTNOm: N4-Acetylaminobutanal:NAD+ oxidoreductase (m) | H2O + N4 Acetylaminobutanal C6H11NO2 + Nicotinamide adenine dinucleotide -> 4 Acetamidobutanoate C6H10NO3 + 2 H+ + Nicotinamide adenine dinucleotide - reduced | mitochondria | 1.2.1.3 | Aldh2 or Aldh4a1 or Aldh1b1 | -
NOS1: L-Arginine,NADPH:oxygen oxidoreductase (N-(omega)-hydroxyarginine-forming) | L-Arginine + H+ + Nicotinamide adenine dinucleotide phosphate - reduced + O2 -> H2O + Nicotinamide adenine dinucleotide phosphate + N-(omega)-Hydroxyarginine | cytosol | 1.14.13.39 | Nos3 or 4844 or Nos1 or Nos2 or Nos2 or 4845 | -
NOS2: Nitric Oxide Synthase (NO forming) | Nicotinamide adenine dinucleotide phosphate - reduced + 2 N-(omega)-Hydroxyarginine + 2 O2 -> 2 L-Citrulline + 2 H2O + H+ + Nicotinamide adenine dinucleotide phosphate + 2 Nitric oxide | cytosol | 1.14.13.39 | Nos3 or 4844 or Nos1 or Nos2 or Nos2 or 4845 | -
PTRCAT1: Putrescine acetyltransferase | Acetyl-CoA + Putrescine -> N Acetylputrescine C6H15N2O + Coenzyme A + H+ | cytosol | 2.3.1.57 | Sat1 or Sat2 | -
APRTO2: N acetylputrescine oxygen oxireductase  deaminating | N Acetylputrescine C6H15N2O + H2O + O2 -> Hydrogen peroxide + N4 Acetylaminobutanal C6H11NO2 + Ammonium | cytosol | 1.4.3.4 | Maoa or Maob | -
NABTNO: N4 AcetylaminobutanalNAD oxidoreductase | H2O + N4 Acetylaminobutanal C6H11NO2 + Nicotinamide adenine dinucleotide -> 4 Acetamidobutanoate C6H10NO3 + 2 H+ + Nicotinamide adenine dinucleotide - reduced | cytosol | 1.2.1.3 | Aldh1a2 or Aldh7a1 or Aldh1a1 or Aldh3a2 or Aldh1a2 or Aldh9a1 or Aldh1a2 | -
PTRCOX1: Putrescine:oxygen oxidoreductase (deaminating) | H2O + O2 + Putrescine -> 4-Aminobutanal + Hydrogen peroxide + Ammonium | cytosol | 1.4.3.10, 1.4.3.6, 1.4.3.22 | Aoc1 or Aoc2 or Aoc3 or Aoc2 | -
PRO1x: Proline oxidase  L proline  NAD | Nicotinamide adenine dinucleotide + L-Proline -> 1-Pyrroline-5-carboxylate + 2 H+ + Nicotinamide adenine dinucleotide - reduced | cytosol | 1.5.1.2, 1.5.99.8 | Prodh2 | -
PROAKGOX1r: L-Proline,2-oxoglutarate:oxygen oxidoreductase (4-hydroxylating) (ER) | 2-Oxoglutarate + O2 + L-Proline -> Trans 4 Hydroxy L proline C5H9NO3 + CO2 + Succinate | endoplasmic reticulum | 1.14.11.2 | (P4ha1 and P4hb) or (P4ha2 and P4hb) | -
PROD2: Proline dehydrogenase | Flavin adenine dinucleotide oxidized + L-Proline -> 1-Pyrroline-5-carboxylate + Flavin adenine dinucleotide reduced + H+ | cytosol | 1.5.-.-, 1.5.99.8 | Prodh2 | -